MNXR158501: Very-Long-Chain 3-Oxoacyl Coenzyme A Reductase

Reaction: 3-oxo-(13Z)-eicosenoyl-CoA (MNXM1101933) + H(+) (MNXM1) + NADPH (MNXM738702) = 3(S)-Hydroxy-13-Cis-Eicosenoyl Coenzyme A (MNXM1370947) + NADP(+) (MNXM5)
Mass and charge balanced.
Compounds:
- 3-oxo-(13Z)-eicosenoyl-CoA (MNXM1101933; chebi:76559), C41H66N7O18P3S, charge -4, SMILES CCCCCC/C=C\CCCCCCCCCC(=O)CC(=O)SCCNC(=O)CCNC(=O)[C@H](O)C(C)(C)COP(=O)([O-])OP(=O)([O-])OC[C@H]1O[C@@H](N2C=NC3=C2N=CN=C3N)[C@H](O)[C@@H]1OP(=O)([O-])[O-]
- H(+) (MNXM1; mnx:PROTON), H, charge 1, SMILES [H+]
- NADPH (MNXM738702; chebi:57783), C21H26N7O17P3, charge -4, SMILES NC(=O)C1=CN([C@@H]2O[C@H](COP(=O)([O-])OP(=O)([O-])OC[C@H]3O[C@@H](N4C=NC5=C4N=CN=C5N)[C@H](OP(=O)([O-])[O-])[C@@H]3O)[C@@H](O)[C@H]2O)C=CC1
- 3(S)-Hydroxy-13-Cis-Eicosenoyl Coenzyme A (MNXM1370947; biggM:M00702), C41H68N7O18P3S, charge -4, SMILES CCCCCC/C=C\CCCCCCCCC[C@H](O)CC(=O)SCCNC(=O)CCNC(=O)[C@H](O)C(C)(C)COP(=O)([O-])OP(=O)([O-])OC[C@H]1O[C@@H](N2C=NC3=C2N=CN=C3N)[C@H](O)[C@@H]1OP(=O)([O-])[O-]
- NADP(+) (MNXM5; chebi:58349), C21H25N7O17P3, charge -3, SMILES NC(=O)C1=CC=C[N+]([C@@H]2O[C@H](COP(=O)([O-])OP(=O)([O-])OC[C@H]3O[C@@H](N4C=NC5=C4N=CN=C5N)[C@H](OP(=O)([O-])[O-])[C@@H]3O)[C@@H](O)[C@H]2O)=C1

The same reaction in each source database:
- BiGG HMR_2343 (Very-Long-Chain 3-Oxoacyl Coenzyme A Reductase): Nicotinamide adenine dinucleotide phosphate + 3(S)-Hydroxy-13-Cis-Eicosenoyl Coenzyme A = H+ + Nicotinamide adenine dinucleotide phosphate - reduced + 3-Oxo-13-Cis-Eicosenoyl Coenzyme A
